Defective SLC20A2 causes idiopathic basal ganglia calcification 1 (IBGC1)

Organism: Homo sapiens
Source: Reactome R-HSA-5619111

The genes SLC20A1 and SLC20A2 encode for phosphate transporters 1 and 2 (PiT1 and PiT2 respectively). They both have a broad tissue distribution and may play a general housekeeping role in phosphate transport such as absorbing phosphate from interstitial fluid and in extracellular matrix and cartilage calcification as well as in vascular calcification.
They possess Na+-coupled phosphate (Pi) cotransporter function with a stoichiometry of 2:1 (Na+:Pi). Defects in SLC20A2 can cause idiopathic basal ganglia calcification 1 (IBGC1; MIM:213600), an autosomal dominant disorder characterised by vascular and pericapillary calcification by calcium phosphate in the basal ganglia and other brain regions. Affected individuals can either be asymptomatic or show a wide spectrum of neuropsychiatric symptoms including parkinsonism and dementia (Wang et al. 2012, Hsu et al. 2013, Ashtari et al. 2013, Forster et al. 2013).
Evidence (PubMed): 23506879, 24286000, 22327515, 23334463

Part of: SLC transporter disorders

Steps:

Step 1. Defective SLC20A2 does not cotransport Pi, Na+ from extracellular region to cytosol
Failed reaction: it does not take place, and no products form. Normal inputs: 2 Na+ + Pi
Location: extracellular region
Defective catalyst: SLC20A2 mutants [plasma membrane], lacking its normal sodium:phosphate symporter activity
The genes SLC20A1 and SLC20A2 encode for phosphate transporters 1 and 2 (PiT1 and PiT2 respectively). They both have a broad tissue distribution and may play a general housekeeping role in phosphate transport such as absorbing phosphate from interstitial fluid and in extracellular matrix and cartilage calcification as well as in vascular calcification.
They possess Na+-coupled phosphate (Pi) cotransporter function with a stoichiometry of 2:1 (Na+:Pi). Defects in SLC20A2 can cause idiopathic basal ganglia calcification 1 (IBGC1; MIM:213600), an autosomal dominant disorder characterised by vascular and pericapillary calcification by calcium phosphate in the basal ganglia and other brain regions. Affected individuals can either be asymptomatic or show a wide spectrum of neuropsychiatric symptoms including parkinsonism and dementia. Mutations in SLC20A2 that can cause IBGC1 include G498R, S601L, T595M, L170*, S610Afs*17 and V195Lfs*61 (Wang et al. 2012, Hsu et al. 2013).
Where:
  SLC20A2 mutants = any of SLC20A2 G498R, SLC20A2 L170*, SLC20A2 S601L, SLC20A2 S610Afs*17, SLC20A2 T595M, SLC20A2 V195Lfs*61
  SLC20A2 S610Afs*17: with Replacement of residues 610 to 626 by ARLWTGASFGTSSWPGS
  SLC20A2 V195Lfs*61: with Replacement of residues 195 to 255 by LFHHVHRSTSARPCSPHVGHSPHFLWCRPPVRFFCVALRVSVDAEENNRQITKRRCFITSI
Evidence (PubMed): 22327515, 23334463

Participating genes (1): SLC20A2